# Adiponectin homohexamer complex

Organism: Mus musculus
Source: CORUM
Purification: molecular sieving
Reference: PMID 15558058

Subunits (1):
- Adipoq (adiponectin, C1Q and collagen domain containing): Adiponectin

Functions: signaling
